A KEGG ortholog group

Functional classification:
- KEGG Orthology (KO) > Brite Hierarchies > Protein families: signaling and cellular processes > Prokaryotic defense system
- Prokaryotic defense system > Toxin-antitoxin system (TA system) > Type II TA system > YafQ-dinJ

Name of this ortholog: DNA-damage-inducible protein J
KEGG ortholog K07473
Symbol: dinJ

Genes in model organisms:
- Escherichia coli K-12 MG1655: dinJ

Cross-references:
- COG: COG3077

References:
- Motiejunaite R et al. Escherichia coli dinJ-yafQ genes act as a toxin-antitoxin module. FEMS Microbiol Lett 268:112-9 (2007) doi:10.1111/j.1574-6968.2006.00563.x
